# Trpc6 (transient receptor potential cation channel, subfamily C, member 6)

Organism: Rattus norvegicus
Source: PhosphoSitePlus regulatory sites

Modified sites with a known effect (2):
- T69 phosphorylation: RLTHRRQtVLREKGR | function: activity, inhibited | note: suppressed Agn-II induced calcium influx | PMID 21799177
- S714 phosphorylation: VPFNLVPsPKSLLYL | function: molecular association, regulation | protein binding: Calmodulin (induced); FKBP12 (induced); PPP3CA (induced) | PMID 15994335

Protein type: Channel, cation; Membrane protein, integral; Membrane protein, multi-pass
UniProt: Q99N77
